The blockade of immune checkpoints in cancer immunotherapy
The blockade of immune checkpoints in cancer immunotherapy. Drew M. Pardoll. Nat Rev Cancer. ;12(4):252-264. PMC4856023, F3

a | The cytotoxic T-lymphocyte-associated antigen 4 (CTLA4)-mediated immune checkpoint is induced in T cells at the time of their initial response to antigen. The level of CTLA4 induction depends on the amplitude of the initial T cell receptor (TCR)-mediated signalling. High-affinity ligands induce higher levels of CTLA4, which dampens the amplitude of the initial response. The key to the regulation of T cell activation levels by the CD28–CTLA4 system is the timing of surface expression. Naive and memory T cells express high levels of cell surface CD28 but do not express CTLA4 on their surface. Instead, CTLA4 is sequestered in intracellular vesicles. After the TCR is triggered by antigen encounter, CTLA4 is transported to the cell surface. The stronger the stimulation through the TCR (and CD28), the greater the amount of CTLA4 that is deposited on the T cell surface. Therefore, CTLA4 functions as a signal dampener to maintain a consistent level of T cell activation in the face of widely varying concentrations and affinities of ligand for the TCR. b | By contrast, the major role of the programmed cell death protein 1 (PD1) pathway is not at the initial T cell activation stage but rather to regulate inflammatory responses in tissues by effector T cells recognizing antigen in peripheral tissues. Activated T cells upregulate PD1 and continue to express it in tissues. Inflammatory signals in the tissues induce the expression of PD1 ligands, which downregulate the activity of T cells and thus limit collateral tissue damage in response to a microorganism infection in that tissue. The best characterized signal for PD1 ligand 1 (PDL1; also known as B7-H1) induction is interferon-γ (IFNγ), which is predominantly produced by T helper 1 (TH1) cells, although many of the signals have not yet been defined completely. Excessive induction of PD1 on T cells in the setting of chronic antigen exposure can induce an exhausted or anergic state in T cells. MHC, major histocompatibility complex.

Candidate Homo sapiens genes, from OCR of the figure and alias matching: CD28, CD86, CTLA4
Candidate Mus musculus genes, from OCR of the figure and alias matching: Cd28, Cd86, Ctla4
